Subunit: TNFSF18
Organism: Homo sapiens

Complexes listed under this subunit:
TNFSF18 x3 [PDB; PDB:3b94, PDB:3b93]
TNFSF18 x2, TNFRSF18 x2 [PDB; PDB:7khd, PDB:7law]